A mathematical model

Compartments: univ (size 1) GO:0005623

Species
- P1: initial 0; GO:0003675
- Target: initial 0

Reactions
1. ___r1: (nothing) => P1
   rate = ks * (k0 + (dsp1p2kd / ka)^h) / (1 + (dsp1p2kd / ka)^h)
2. ___r2: P1 => (nothing)
   rate = __RATE__ * P1
   with __RATE__ = 0.1
3. ___r3: (nothing) => Target
   rate = ks * (k0 + (dsp1p2kd / ka)^h) / (1 + (dsp1p2kd / ka)^h)
4. ___r4: Target => (nothing)
   rate = __RATE__ * Target
   with __RATE__ = 0.1

Rules and equations
- dsp1p2kd = Kd / 2 * (1 + (dsp1ksp + P2) / Kd - ((1 + (dsp1ksp + P2) / Kd)^2 - 4 * dsp1ksp * P2 / Kd^2)^0.5)
- dsp1ksp = Ksp / 2 * (1 + (s + P1 * univ) / Ksp - ((1 + (s + P1 * univ) / Ksp)^2 - 4 * s * P1 * univ / Ksp^2)^0.5)

Parameters
Kd = 1e-05; Ksp = 0.001; P2 = 40; h = 2; k0 = 0.1; ka = 40; ks = 10; ku = 0.1; s = 1000

This is ratushny5 (SBML model, repository ICB-DCM/solverstudy).